# Tachykinin receptors
Class: G protein-coupled receptor

Members:
1. NK1 receptor: TACR1 (tachykinin receptor 1)
2. NK2 receptor: TACR2 (tachykinin receptor 2)
3. NK3 receptor: TACR3 (tachykinin receptor 3)